(R)-pantothenate biosynthesis in Prochlorococcus marinus (strain SARG / CCMP1375 / SS120)

Class: Cofactor biosynthesis

Sub-pathway: (R)-pantoate from 3-methyl-2-oxobutanoate
Step 1 of 2: 3-methyl-2-oxobutanoate hydroxymethyltransferase, gene panB (Pro_1384), UniProt Q93JX5, EC 2.1.2.11
  (6R)-5,10-methylene-5,6,7,8-tetrahydrofolate + 3-methyl-2-oxobutanoate + H2O = 2-dehydropantoate + (6S)-5,6,7,8-tetrahydrofolate [RHEA:11824]
  Cofactors: Mg(2+)
  Location: Cytoplasm
  Evidence for the pathway: by sequence model

Sub-pathway: (R)-pantothenate from (R)-pantoate and beta-alanine
Step 1 of 1: Bifunctional pantoate ligase/cytidylate kinase, gene panC/cmk (Pro_1746), UniProt Q7V9S8, EC 6.3.2.1, 2.7.4.25
  (R)-pantoate + beta-alanine + ATP = (R)-pantothenate + AMP + diphosphate + H(+) [RHEA:10912]
  CMP + ATP = CDP + ADP [RHEA:11600]
  dCMP + ATP = dCDP + ADP [RHEA:25094]
  Location: Cytoplasm
  Function: Catalyzes the condensation of pantoate with beta-alanine in an ATP-dependent reaction via a pantoyl-adenylate intermediate.
  Function: Catalyzes the transfer of a phosphate group from ATP to either CMP or dCMP to form CDP or dCDP and ADP, respectively.
  Evidence for the pathway: by sequence model
